Organism: Pseudomonas putida (strain ATCC 700007 / DSM 6899 / JCM 31910 / BCRC 17059 / LMG 24140 / F1)

Sub-pathway: N-carbamoylputrescine from agmatine
Step 1 of 1: Agmatine deiminase, gene aguA (Pput_0281), UniProt A5VX45, EC 3.5.3.12
  agmatine + H2O = N-carbamoylputrescine + NH4(+) [RHEA:18037]
  Evidence for the pathway: by sequence model

Pathway: putrescine biosynthesis via agmatine pathway (amine and polyamine biosynthesis) in Pseudomonas putida (strain ATCC 700007 / DSM 6899 / JCM 31910 / BCRC 17059 / LMG 24140 / F1).
